A biochemical reaction

Equation
2 6-Iminocyclohexa-2,4-dienone + Acceptor <=> 2-Aminophenoxazin-3-one + Reduced acceptor

Compounds
* Acceptor (C00028)
* Reduced acceptor (C00030)
* 2-Aminophenoxazin-3-one (C02161, C12H8N2O2)
* 6-Iminocyclohexa-2,4-dienone (C17500, C6H5NO)

Substrate-product pairs
* 2-Aminophenoxazin-3-one / 6-Iminocyclohexa-2,4-dienone (RC02321)
* 2-Aminophenoxazin-3-one / 6-Iminocyclohexa-2,4-dienone (RC03123)

This reaction is 6-iminocyclohexa-2,4-dienone oxidoreductase (dimerizing).
KEGG reaction R08763

Enzymes
* o-aminophenol oxidase (EC 1.10.3.4)

Comment
* spontaneous
* incomplete reaction (unidentified acceptor, probably or)
* the latter part of multi-step reaction (see R00074, R08762+R08763)
* following after R08762
